Nitrates (part 6 of 10)
Mus musculus, Comparative Toxicogenomics Database, MeSH D009566

- [Particulate Matter results in increased abundance of Nitrates] which results in increased expression of MFNG mRNA (PMID 35964746)
- [Particulate Matter results in increased abundance of Nitrates] which results in increased expression of MFSD2B mRNA (PMID 35964746)
- [Particulate Matter results in increased abundance of Nitrates] which results in increased expression of MGAT1 mRNA (PMID 35964746)
- [Particulate Matter results in increased abundance of Nitrates] which results in increased expression of MGRN1 mRNA (PMID 35964746)
- [Particulate Matter results in increased abundance of Nitrates] which results in increased expression of MIA3 mRNA (PMID 35964746)
- [Particulate Matter results in increased abundance of Nitrates] which results in increased expression of MICU1 mRNA (PMID 35964746)
- [Particulate Matter results in increased abundance of Nitrates] which results in increased expression of MID1IP1 mRNA (PMID 35964746)
- [Particulate Matter results in increased abundance of Nitrates] which results in increased expression of MIEN1 mRNA (PMID 35964746)
- [Particulate Matter results in increased abundance of Nitrates] which results in increased expression of MIF mRNA (PMID 35964746)
- [Particulate Matter results in increased abundance of Nitrates] which results in increased expression of MIF4GD mRNA (PMID 35964746)
- [Particulate Matter results in increased abundance of Nitrates] which results in increased expression of MINDY1 mRNA (PMID 35964746)
- [Particulate Matter results in increased abundance of Nitrates] which results in increased expression of MINK1 mRNA (PMID 35964746)
- [Particulate Matter results in increased abundance of Nitrates] which results in increased expression of MINPP1 mRNA (PMID 35964746)
- [Particulate Matter results in increased abundance of Nitrates] which results in increased expression of MLEC mRNA (PMID 35964746)
- [Particulate Matter results in increased abundance of Nitrates] which results in increased expression of MLF2 mRNA (PMID 35964746)
- [Particulate Matter results in increased abundance of Nitrates] which results in increased expression of MMD mRNA (PMID 35964746)
- [Particulate Matter results in increased abundance of Nitrates] which results in increased expression of MMP19 mRNA (PMID 35964746)
- [Particulate Matter results in increased abundance of Nitrates] which results in increased expression of MMP24OS1 mRNA (PMID 35964746)
- [Particulate Matter results in increased abundance of Nitrates] which results in increased expression of MMRN1 mRNA (PMID 35964746)
- [Particulate Matter results in increased abundance of Nitrates] which results in increased expression of MOB3A mRNA (PMID 35964746)
- [Particulate Matter results in increased abundance of Nitrates] which results in increased expression of MOGS mRNA (PMID 35964746)
- [Particulate Matter results in increased abundance of Nitrates] which results in increased expression of MORF4L2 mRNA (PMID 35964746)
- [Particulate Matter results in increased abundance of Nitrates] which results in increased expression of MOSMO mRNA (PMID 35964746)
- [Particulate Matter results in increased abundance of Nitrates] which results in increased expression of MOSPD3 mRNA (PMID 35964746)
- [Particulate Matter results in increased abundance of Nitrates] which results in increased expression of MPIG6B mRNA (PMID 35964746)
- [Particulate Matter results in increased abundance of Nitrates] which results in increased expression of MPL mRNA (PMID 35964746)
- [Particulate Matter results in increased abundance of Nitrates] which results in increased expression of MPND mRNA (PMID 35964746)
- [Particulate Matter results in increased abundance of Nitrates] which results in increased expression of MPV17L2 mRNA (PMID 35964746)
- [Particulate Matter results in increased abundance of Nitrates] which results in increased expression of MRFAP1 mRNA (PMID 35964746)
- [Particulate Matter results in increased abundance of Nitrates] which results in increased expression of MRPL10 mRNA (PMID 35964746)
- [Particulate Matter results in increased abundance of Nitrates] which results in increased expression of MRPL12 mRNA (PMID 35964746)
- [Particulate Matter results in increased abundance of Nitrates] which results in increased expression of MRPL14 mRNA (PMID 35964746)
- [Particulate Matter results in increased abundance of Nitrates] which results in increased expression of MRPL16 mRNA (PMID 35964746)
- [Particulate Matter results in increased abundance of Nitrates] which results in increased expression of MRPL21 mRNA (PMID 35964746)
- [Particulate Matter results in increased abundance of Nitrates] which results in increased expression of MRPL22 mRNA (PMID 35964746)
- [Particulate Matter results in increased abundance of Nitrates] which results in increased expression of MRPL23 mRNA (PMID 35964746)
- [Particulate Matter results in increased abundance of Nitrates] which results in increased expression of MRPL27 mRNA (PMID 35964746)
- [Particulate Matter results in increased abundance of Nitrates] which results in increased expression of MRPL28 mRNA (PMID 35964746)
- [Particulate Matter results in increased abundance of Nitrates] which results in increased expression of MRPL34 mRNA (PMID 35964746)
- [Particulate Matter results in increased abundance of Nitrates] which results in increased expression of MRPL36 mRNA (PMID 35964746)
- [Particulate Matter results in increased abundance of Nitrates] which results in increased expression of MRPL38 mRNA (PMID 35964746)
- [Particulate Matter results in increased abundance of Nitrates] which results in increased expression of MRPL39 mRNA (PMID 35964746)
- [Particulate Matter results in increased abundance of Nitrates] which results in increased expression of MRPL4 mRNA (PMID 35964746)
- [Particulate Matter results in increased abundance of Nitrates] which results in increased expression of MRPL40 mRNA (PMID 35964746)
- [Particulate Matter results in increased abundance of Nitrates] which results in increased expression of MRPL43 mRNA (PMID 35964746)
- [Particulate Matter results in increased abundance of Nitrates] which results in increased expression of MRPL44 mRNA (PMID 35964746)
- [Particulate Matter results in increased abundance of Nitrates] which results in increased expression of MRPL49 mRNA (PMID 35964746)
- [Particulate Matter results in increased abundance of Nitrates] which results in increased expression of MRPL9 mRNA (PMID 35964746)
- [Particulate Matter results in increased abundance of Nitrates] which results in increased expression of MRPS12 mRNA (PMID 35964746)
- [Particulate Matter results in increased abundance of Nitrates] which results in increased expression of MRPS23 mRNA (PMID 35964746)
- [Particulate Matter results in increased abundance of Nitrates] which results in increased expression of MRPS30 mRNA (PMID 35964746)
- [Particulate Matter results in increased abundance of Nitrates] which results in increased expression of MRPS7 mRNA (PMID 35964746)
- [Particulate Matter results in increased abundance of Nitrates] which results in increased expression of MS4A1 mRNA (PMID 35964746)
- [Particulate Matter results in increased abundance of Nitrates] which results in increased expression of MS4A4C mRNA (PMID 35964746)
- [Particulate Matter results in increased abundance of Nitrates] which results in increased expression of MSH2 mRNA (PMID 35964746)
- [Particulate Matter results in increased abundance of Nitrates] which results in increased expression of MSRA mRNA (PMID 35964746)
- [Particulate Matter results in increased abundance of Nitrates] which results in increased expression of MTA2 mRNA (PMID 35964746)
- [Particulate Matter results in increased abundance of Nitrates] which results in increased expression of MTARC2 mRNA (PMID 35964746)
- [Particulate Matter results in increased abundance of Nitrates] which results in increased expression of MTCH1 mRNA (PMID 35964746)
- [Particulate Matter results in increased abundance of Nitrates] which results in increased expression of MTHFD1 mRNA (PMID 35964746)
- [Particulate Matter results in increased abundance of Nitrates] which results in increased expression of MTMR1 mRNA (PMID 35964746)
- [Particulate Matter results in increased abundance of Nitrates] which results in increased expression of MTMR14 mRNA (PMID 35964746)
- [Particulate Matter results in increased abundance of Nitrates] which results in increased expression of MTMR4 mRNA (PMID 35964746)
- [Particulate Matter results in increased abundance of Nitrates] which results in increased expression of MTPN mRNA (PMID 35964746)
- [Particulate Matter results in increased abundance of Nitrates] which results in increased expression of MTREX mRNA (PMID 35964746)
- [Particulate Matter results in increased abundance of Nitrates] which results in increased expression of MTSS1 mRNA (PMID 35964746)
- [Particulate Matter results in increased abundance of Nitrates] which results in increased expression of MVB12A mRNA (PMID 35964746)
- [Particulate Matter results in increased abundance of Nitrates] which results in increased expression of MYBBP1A mRNA (PMID 35964746)
- [Particulate Matter results in increased abundance of Nitrates] which results in increased expression of MYD88 mRNA (PMID 35964746)
- [Particulate Matter results in increased abundance of Nitrates] which results in increased expression of MYDGF mRNA (PMID 35964746)
- [Particulate Matter results in increased abundance of Nitrates] which results in increased expression of MYG1 mRNA (PMID 35964746)
- [Particulate Matter results in increased abundance of Nitrates] which results in increased expression of MYH9 mRNA (PMID 35964746)
- [Particulate Matter results in increased abundance of Nitrates] which results in increased expression of MYL12A mRNA (PMID 35964746)
- [Particulate Matter results in increased abundance of Nitrates] which results in increased expression of MYL9 mRNA (PMID 35964746)
- [Particulate Matter results in increased abundance of Nitrates] which results in increased expression of MYLK mRNA (PMID 35964746)
- [Particulate Matter results in increased abundance of Nitrates] which results in increased expression of MYO1C mRNA (PMID 35964746)
- [Particulate Matter results in increased abundance of Nitrates] which results in increased expression of MYO1E mRNA (PMID 35964746)
- [Particulate Matter results in increased abundance of Nitrates] which results in increased expression of MZB1 mRNA (PMID 35964746)
- [Particulate Matter results in increased abundance of Nitrates] which results in increased expression of NAA40 mRNA (PMID 35964746)
- [Particulate Matter results in increased abundance of Nitrates] which results in increased expression of NAA50 mRNA (PMID 35964746)
- [Particulate Matter results in increased abundance of Nitrates] which results in increased expression of NAB1 mRNA (PMID 35964746)
- [Particulate Matter results in increased abundance of Nitrates] which results in increased expression of NABP2 mRNA (PMID 35964746)
- [Particulate Matter results in increased abundance of Nitrates] which results in increased expression of NAGLU mRNA (PMID 35964746)
- [Particulate Matter results in increased abundance of Nitrates] which results in increased expression of NAP1L1 mRNA (PMID 35964746)
- [Particulate Matter results in increased abundance of Nitrates] which results in increased expression of NAPSA mRNA (PMID 35964746)
- [Particulate Matter results in increased abundance of Nitrates] which results in increased expression of NBDY mRNA (PMID 35964746)
- [Particulate Matter results in increased abundance of Nitrates] which results in increased expression of NCAPH2 mRNA (PMID 35964746)
- [Particulate Matter results in increased abundance of Nitrates] which results in increased expression of NCBP1 mRNA (PMID 35964746)
- [Particulate Matter results in increased abundance of Nitrates] which results in increased expression of NCF1 mRNA (PMID 35964746)
- [Particulate Matter results in increased abundance of Nitrates] which results in increased expression of NCF4 mRNA (PMID 35964746)
- [Particulate Matter results in increased abundance of Nitrates] which results in increased expression of NCK2 mRNA (PMID 35964746)
- [Particulate Matter results in increased abundance of Nitrates] which results in increased expression of NCKAP1 mRNA (PMID 35964746)
- [Particulate Matter results in increased abundance of Nitrates] which results in increased expression of NCKAP1L mRNA (PMID 35964746)
- [Particulate Matter results in increased abundance of Nitrates] which results in increased expression of NCL mRNA (PMID 35964746)
- [Particulate Matter results in increased abundance of Nitrates] which results in increased expression of NCOA5 mRNA (PMID 35964746)
- [Particulate Matter results in increased abundance of Nitrates] which results in increased expression of ND1 mRNA (PMID 35964746)
- [Particulate Matter results in increased abundance of Nitrates] which results in increased expression of ND4 mRNA (PMID 35964746)
- [Particulate Matter results in increased abundance of Nitrates] which results in increased expression of ND5 mRNA (PMID 35964746)
- [Particulate Matter results in increased abundance of Nitrates] which results in increased expression of NDE1 mRNA (PMID 35964746)
- [Particulate Matter results in increased abundance of Nitrates] which results in increased expression of NDRG1 mRNA (PMID 35964746)
- [Particulate Matter results in increased abundance of Nitrates] which results in increased expression of NDUFA10 mRNA (PMID 35964746)
- [Particulate Matter results in increased abundance of Nitrates] which results in increased expression of NDUFA8 mRNA (PMID 35964746)
- [Particulate Matter results in increased abundance of Nitrates] which results in increased expression of NDUFAF3 mRNA (PMID 35964746)
- [Particulate Matter results in increased abundance of Nitrates] which results in increased expression of NDUFAF8 mRNA (PMID 35964746)
- [Particulate Matter results in increased abundance of Nitrates] which results in increased expression of NDUFB10 mRNA (PMID 35964746)
- [Particulate Matter results in increased abundance of Nitrates] which results in increased expression of NDUFB3 mRNA (PMID 35964746)
- [Particulate Matter results in increased abundance of Nitrates] which results in increased expression of NDUFB6 mRNA (PMID 35964746)
- [Particulate Matter results in increased abundance of Nitrates] which results in increased expression of NDUFB7 mRNA (PMID 35964746)
- [Particulate Matter results in increased abundance of Nitrates] which results in increased expression of NDUFS3 mRNA (PMID 35964746)
- [Particulate Matter results in increased abundance of Nitrates] which results in increased expression of NDUFS4 mRNA (PMID 35964746)
- [Particulate Matter results in increased abundance of Nitrates] which results in increased expression of NDUFS5 mRNA (PMID 35964746)
- [Particulate Matter results in increased abundance of Nitrates] which results in increased expression of NDUFS7 mRNA (PMID 35964746)
- [Particulate Matter results in increased abundance of Nitrates] which results in increased expression of NDUFS8 mRNA (PMID 35964746)
- [Particulate Matter results in increased abundance of Nitrates] which results in increased expression of NDUFV1 mRNA (PMID 35964746)
- [Particulate Matter results in increased abundance of Nitrates] which results in increased expression of NDUFV3 mRNA (PMID 35964746)
- [Particulate Matter results in increased abundance of Nitrates] which results in increased expression of NEDD8 mRNA (PMID 35964746)
- [Particulate Matter results in increased abundance of Nitrates] which results in increased expression of NELFB mRNA (PMID 35964746)
- [Particulate Matter results in increased abundance of Nitrates] which results in increased expression of NELFCD mRNA (PMID 35964746)
- [Particulate Matter results in increased abundance of Nitrates] which results in increased expression of NFE2L1 mRNA (PMID 35964746)
- [Particulate Matter results in increased abundance of Nitrates] which results in increased expression of NFKB2 mRNA (PMID 35964746)
- [Particulate Matter results in increased abundance of Nitrates] which results in increased expression of NFKBIE mRNA (PMID 35964746)
- [Particulate Matter results in increased abundance of Nitrates] which results in increased expression of NFYA mRNA (PMID 35964746)
- [Particulate Matter results in increased abundance of Nitrates] which results in increased expression of NFYC mRNA (PMID 35964746)
- [Particulate Matter results in increased abundance of Nitrates] which results in increased expression of NGDN mRNA (PMID 35964746)
- [Particulate Matter results in increased abundance of Nitrates] which results in increased expression of NGRN mRNA (PMID 35964746)
- [Particulate Matter results in increased abundance of Nitrates] which results in increased expression of NHP2 mRNA (PMID 35964746)
- [Particulate Matter results in increased abundance of Nitrates] which results in increased expression of NIBAN3 mRNA (PMID 35964746)
- [Particulate Matter results in increased abundance of Nitrates] which results in increased expression of NIFK mRNA (PMID 35964746)
- [Particulate Matter results in increased abundance of Nitrates] which results in increased expression of NINJ1 mRNA (PMID 35964746)
- [Particulate Matter results in increased abundance of Nitrates] which results in increased expression of NIP7 mRNA (PMID 35964746)
- [Particulate Matter results in increased abundance of Nitrates] which results in increased expression of NIPAL3 mRNA (PMID 35964746)
- [Particulate Matter results in increased abundance of Nitrates] which results in increased expression of NIPSNAP3B mRNA (PMID 35964746)
- [Particulate Matter results in increased abundance of Nitrates] which results in increased expression of NKIRAS2 mRNA (PMID 35964746)
- [Particulate Matter results in increased abundance of Nitrates] which results in increased expression of NLRX1 mRNA (PMID 35964746)
- [Particulate Matter results in increased abundance of Nitrates] which results in increased expression of NOC2L mRNA (PMID 35964746)
- [Particulate Matter results in increased abundance of Nitrates] which results in increased expression of NOL6 mRNA (PMID 35964746)
- [Particulate Matter results in increased abundance of Nitrates] which results in increased expression of NOL7 mRNA (PMID 35964746)
- [Particulate Matter results in increased abundance of Nitrates] which results in increased expression of NOL9 mRNA (PMID 35964746)
- [Particulate Matter results in increased abundance of Nitrates] which results in increased expression of NOLC1 mRNA (PMID 35964746)
- [Particulate Matter results in increased abundance of Nitrates] which results in increased expression of NOMO1 mRNA (PMID 35964746)
- [Particulate Matter results in increased abundance of Nitrates] which results in increased expression of NONO mRNA (PMID 35964746)
- [Particulate Matter results in increased abundance of Nitrates] which results in increased expression of NOP10 mRNA (PMID 35964746)
- [Particulate Matter results in increased abundance of Nitrates] which results in increased expression of NOP14 mRNA (PMID 35964746)
- [Particulate Matter results in increased abundance of Nitrates] which results in increased expression of NOP2 mRNA (PMID 35964746)
- [Particulate Matter results in increased abundance of Nitrates] which results in increased expression of NOP9 mRNA (PMID 35964746)
- [Particulate Matter results in increased abundance of Nitrates] which results in increased expression of NOPCHAP1 mRNA (PMID 35964746)
- NOS2 gene mutant form inhibits the reaction [SFTPD gene mutant form results in increased abundance of Nitrates] (PMID 24465666)
- [Particulate Matter results in increased abundance of Nitrates] which results in increased expression of NPEPL1 mRNA (PMID 35964746)
- [Particulate Matter results in increased abundance of Nitrates] which results in increased expression of NPLOC4 mRNA (PMID 35964746)
- [Particulate Matter results in increased abundance of Nitrates] which results in increased expression of NPM3 mRNA (PMID 35964746)
- [Particulate Matter results in increased abundance of Nitrates] which results in increased expression of NPTN mRNA (PMID 35964746)
- [Particulate Matter results in increased abundance of Nitrates] which results in increased expression of NR1H2 mRNA (PMID 35964746)
- [Particulate Matter results in increased abundance of Nitrates] which results in increased expression of NRAS mRNA (PMID 35964746)
- [Particulate Matter results in increased abundance of Nitrates] which results in increased expression of NRBF2 mRNA (PMID 35964746)
- [Particulate Matter results in increased abundance of Nitrates] which results in increased expression of NRBP1 mRNA (PMID 35964746)
- [Particulate Matter results in increased abundance of Nitrates] which results in increased expression of NRF1 mRNA (PMID 35964746)
- [Particulate Matter results in increased abundance of Nitrates] which results in increased expression of NRGN mRNA (PMID 35964746)
- [Particulate Matter results in increased abundance of Nitrates] which results in increased expression of NRM mRNA (PMID 35964746)
- [Particulate Matter results in increased abundance of Nitrates] which results in increased expression of NSF mRNA (PMID 35964746)
- [Particulate Matter results in increased abundance of Nitrates] which results in increased expression of NSFL1C mRNA (PMID 35964746)
- [Particulate Matter results in increased abundance of Nitrates] which results in increased expression of NSMCE1 mRNA (PMID 35964746)
- [Particulate Matter results in increased abundance of Nitrates] which results in increased expression of NT5C mRNA (PMID 35964746)
- [Particulate Matter results in increased abundance of Nitrates] which results in increased expression of NT5C2 mRNA (PMID 35964746)
- [Particulate Matter results in increased abundance of Nitrates] which results in increased expression of NT5C3B mRNA (PMID 35964746)
- [Particulate Matter results in increased abundance of Nitrates] which results in increased expression of NTAN1 mRNA (PMID 35964746)
- [Particulate Matter results in increased abundance of Nitrates] which results in increased expression of NTAQ1 mRNA (PMID 35964746)
- [Particulate Matter results in increased abundance of Nitrates] which results in increased expression of NUBP2 mRNA (PMID 35964746)
- [Particulate Matter results in increased abundance of Nitrates] which results in increased expression of NUDC mRNA (PMID 35964746)
- [Particulate Matter results in increased abundance of Nitrates] which results in increased expression of NUDT14 mRNA (PMID 35964746)
- [Particulate Matter results in increased abundance of Nitrates] which results in increased expression of NUDT3 mRNA (PMID 35964746)
- [Particulate Matter results in increased abundance of Nitrates] which results in increased expression of NUP50 mRNA (PMID 35964746)
- [Particulate Matter results in increased abundance of Nitrates] which results in increased expression of NUP58 mRNA (PMID 35964746)
- [Particulate Matter results in increased abundance of Nitrates] which results in increased expression of NUP93 mRNA (PMID 35964746)
- [Particulate Matter results in increased abundance of Nitrates] which results in increased expression of NUTF2 mRNA (PMID 35964746)
- [Particulate Matter results in increased abundance of Nitrates] which results in increased expression of NXPE3 mRNA (PMID 35964746)
- [Particulate Matter results in increased abundance of Nitrates] which results in increased expression of NXT1 mRNA (PMID 35964746)
- [Particulate Matter results in increased abundance of Nitrates] which results in increased expression of OARD1 mRNA (PMID 35964746)
- [Particulate Matter results in increased abundance of Nitrates] which results in increased expression of OASL1 mRNA (PMID 35964746)
- [Particulate Matter results in increased abundance of Nitrates] which results in increased expression of OAT mRNA (PMID 35964746)
- [Particulate Matter results in increased abundance of Nitrates] which results in increased expression of OCIAD1 mRNA (PMID 35964746)
- [Particulate Matter results in increased abundance of Nitrates] which results in increased expression of ODC1 mRNA (PMID 35964746)
- [Particulate Matter results in increased abundance of Nitrates] which results in increased expression of OGFR mRNA (PMID 35964746)
- [Particulate Matter results in increased abundance of Nitrates] which results in increased expression of ORAI2 mRNA (PMID 35964746)
- [Particulate Matter results in increased abundance of Nitrates] which results in increased expression of ORAI3 mRNA (PMID 35964746)
- [Particulate Matter results in increased abundance of Nitrates] which results in increased expression of ORMDL3 mRNA (PMID 35964746)
- [Particulate Matter results in increased abundance of Nitrates] which results in increased expression of OS9 mRNA (PMID 35964746)
- [Particulate Matter results in increased abundance of Nitrates] which results in increased expression of OSBPL5 mRNA (PMID 35964746)
- [Particulate Matter results in increased abundance of Nitrates] which results in increased expression of OSTC mRNA (PMID 35964746)
- [Particulate Matter results in increased abundance of Nitrates] which results in increased expression of OTUD1 mRNA (PMID 35964746)
- [Particulate Matter results in increased abundance of Nitrates] which results in increased expression of OTUD7B mRNA (PMID 35964746)
- [Particulate Matter results in increased abundance of Nitrates] which results in increased expression of OTULIN mRNA (PMID 35964746)
- [Particulate Matter results in increased abundance of Nitrates] which results in increased expression of OTULINL mRNA (PMID 35964746)
- [Particulate Matter results in increased abundance of Nitrates] which results in increased expression of OXCT1 mRNA (PMID 35964746)
- [Particulate Matter results in increased abundance of Nitrates] which results in increased expression of P2RY12 mRNA (PMID 35964746)
- [Particulate Matter results in increased abundance of Nitrates] which results in increased expression of PA2G4 mRNA (PMID 35964746)
- [Particulate Matter results in increased abundance of Nitrates] which results in increased expression of PACC1 mRNA (PMID 35964746)
- [Particulate Matter results in increased abundance of Nitrates] which results in increased expression of PACSIN2 mRNA (PMID 35964746)
- [Particulate Matter results in increased abundance of Nitrates] which results in increased expression of PAF1 mRNA (PMID 35964746)
- [Particulate Matter results in increased abundance of Nitrates] which results in increased expression of PAFAH1B3 mRNA (PMID 35964746)
- [Particulate Matter results in increased abundance of Nitrates] which results in increased expression of PAICS mRNA (PMID 35964746)
- [Particulate Matter results in increased abundance of Nitrates] which results in increased expression of PANX1 mRNA (PMID 35964746)
- [Particulate Matter results in increased abundance of Nitrates] which results in increased expression of PARK7 mRNA (PMID 35964746)
- [Particulate Matter results in increased abundance of Nitrates] which results in increased expression of PARL mRNA (PMID 35964746)
- [Particulate Matter results in increased abundance of Nitrates] which results in increased expression of PARN mRNA (PMID 35964746)
- [Particulate Matter results in increased abundance of Nitrates] which results in increased expression of PARP1 mRNA (PMID 35964746)
- [Particulate Matter results in increased abundance of Nitrates] which results in increased expression of PARP2 mRNA (PMID 35964746)
- [Particulate Matter results in increased abundance of Nitrates] which results in increased expression of PARP3 mRNA (PMID 35964746)
- [Particulate Matter results in increased abundance of Nitrates] which results in increased expression of PARVB mRNA (PMID 35964746)
- [Particulate Matter results in increased abundance of Nitrates] which results in increased expression of PARVG mRNA (PMID 35964746)
- [Particulate Matter results in increased abundance of Nitrates] which results in increased expression of PAX5 mRNA (PMID 35964746)
- [Particulate Matter results in increased abundance of Nitrates] which results in increased expression of PAXX mRNA (PMID 35964746)
- [Particulate Matter results in increased abundance of Nitrates] which results in increased expression of PCBP1 mRNA (PMID 35964746)
- [Particulate Matter results in increased abundance of Nitrates] which results in increased expression of PCED1B mRNA (PMID 35964746)
- [Particulate Matter results in increased abundance of Nitrates] which results in increased expression of PCIF1 mRNA (PMID 35964746)
- [Particulate Matter results in increased abundance of Nitrates] which results in increased expression of PCMT1 mRNA (PMID 35964746)
